3-oxoacyl-[acyl-carrier-protein] synthase III acetyl CoA ACP transacetylase; beta-ketoacyl-ACP synthase III (fabH2, PA3333)

Organism: Pseudomonas aeruginosa PAO1
Location: Cytoplasmic
General function: cellular lipid metabolic process, fatty acid biosynthetic process, metabolic process, lipid biosynthetic process
Specific function: NADH dehydrogenase (ubiquinone) activity, 3-oxoacyl-[acyl-carrier-protein] synthase activity, catalytic activity, transferase activity, transferring acyl groups other than amino-acyl groups

Gene Ontology
Function: NADH dehydrogenase (ubiquinone) activity; 3-oxoacyl-[acyl-carrier-protein] synthase activity; catalytic activity; transferase activity, transferring acyl groups other than amino-acyl groups
Process: cellular lipid metabolic process; fatty acid biosynthetic process; metabolic process; lipid biosynthetic process